Organism: Homo sapiens

Regulation collected from pathway and interaction resources:
- Signalling regulators without a cited paper, each inhibits [this gene product]: TNF [Wang]
- ESR1 (Estrogen receptor) induces transcription of [this gene product] [ENCODE-proximal, ExTRI, GEREDB, PAZAR, RegNetwork, TRED, DoRothEA confidence A; PMID 11850827, 15528301]
- AR (Androgen receptor) regulates transcription of [this gene product] [HTRIdb; PMID 20610535]
- SP1 (Transcription factor Sp1) induces transcription of [this gene product] [ExTRI, TRRUST, DoRothEA confidence D; PMID 11829738]
- SP3 (Transcription factor Sp3) induces transcription of [this gene product] [ExTRI, NTNU.Curated, TRRUST, DoRothEA confidence D; PMID 11829738]
- TP73 (Tumor protein p73) regulates transcription of [this gene product] [HTRIdb; PMID 21245298]
- Transcription factors without a cited paper, each regulates transcription of [this gene product]: TP53 [PAZAR, ReMap, RegNetwork, TRED, DoRothEA confidence A]
- Binding partners, no direction known: ACAN [HPRD, SPIKE; PMID 10400671, 16713569]; APP [HPRD, Lit-BM-17, SPIKE; PMID 11238726, 16713569]; ATN1 [HPRD, SPIKE; PMID 16713569]; CCN3 [HPRD, Lit-BM-17, SPIKE; PMID 9927660, 16713569]; ELN [HPRD, SPIKE; PMID 10544250, 16713569]; FGB [HPRD, SPIKE; PMID 7642629, 16713569]; GFI1B [HPRD, SPIKE; PMID 16713569]; HSPG2 [HPRD, SPIKE; PMID 7500359, 16713569]; MFAP5 [HPRD, SPIKE; PMID 12122015, 16713569]; MOB4 [HPRD, SPIKE; PMID 16169070, 17145710]; NID1 [BioGRID, HINT, HPRD; PMID 9299350, 8354280, 9278415]; PLXNA1 [HPRD, SPIKE; PMID 9927660, 16713569]; SKIL [HPRD, SPIKE; PMID 15231748, 16713569]; SMAD4 [HPRD, SPIKE; PMID 15231748, 16713569]

Intercellular roles and location: ecm, extracellular, intracellular, ligand, secreted

Target: FBLN1
Identifier: P23142
Protein name: Fibulin-1